EC 1.21.3.1: isopenicillin-N synthase (BRENDA) (part 1 of 2)
Reaction: N-[(5S)-5-amino-5-carboxypentanoyl]-L-cysteinyl-D-valine + O2 = isopenicillin N + 2 H2O
Class: Oxidoreductases > Catalysing the reaction X-H + Y-H = X-Y > With oxygen as acceptor
Synonyms: IPN cyclase, IPN synthase, IPNS, isopenicillin N synthase, isopenicillin N synthase (cyclase), isopenicillin N synthetase, isopenicillin N-synthase, isopenicillin-N synthase, More, synthetase, isopenicillin N (9Cl)
KEGG pathways: Biosynthesis of secondary metabolites; Penicillin and cephalosporin biosynthesis
MetaCyc pathways: isopenicillin N biosynthesis

Castro, J.M.; Liras, P.; Laiz, L.; Cortes, J.; Martin, J.F. Purification and characterization of the isopenicillin N synthase of Streptomyces lactamdurans (1988), J. Gen. Microbiol., 134, 133-141.
Organisms: Acremonium chrysogenum, Amycolatopsis lactamdurans, Penicillium chrysogenum
Protein: i.e. Acremonium chrysogenum [Acremonium chrysogenum]; i.e. Nocardia lactamdurans, NRRL 3802 var. JC 1843, cephamycin producing strain, Amy+ mutant [Amycolatopsis lactamdurans]
Reaction and mechanism: N-[(5S)-5-amino-5-carboxypentanoyl]-L-cysteinyl-D-valine + O2 = isopenicillin N + 2 H2O (removal of 4 hydrogen atoms to form the 4-membered beta-lactam and the 5-membered thiazolidine ring) [Penicillium chrysogenum, Amycolatopsis lactamdurans, Acremonium chrysogenum]
Natural substrates and products: N-[(5S)-5-amino-5-carboxypentanoyl]-L-cysteinyl-D-valine + O2 -> isopenicillin N + 2 H2O (common step in the biosynthesis of penicillins, cephalosporins and cephamycins; product: product has antibiotic activity) [Penicillium chrysogenum, Amycolatopsis lactamdurans, Acremonium chrysogenum]
Substrates and products: delta-(L-alpha-aminoadipyl)-L-cysteinyl-D-valine + O2 <=> isopenicillin N + H2O [Amycolatopsis lactamdurans]; N-[(5S)-5-amino-5-carboxypentanoyl]-L-cysteinyl-D-valine + O2 -> isopenicillin N + 2 H2O [Penicillium chrysogenum, Amycolatopsis lactamdurans, Acremonium chrysogenum]
Metals and ions: Fe2+ (required) [Penicillium chrysogenum, Amycolatopsis lactamdurans, Acremonium chrysogenum]
Activators (+): ascorbic acid (required) [Penicillium chrysogenum, Acremonium chrysogenum]; ascorbic acid (great stimulation) [Amycolatopsis lactamdurans]; dithiothreitol (required, stimulating) [Amycolatopsis lactamdurans]; O2 (required) [Penicillium chrysogenum, Amycolatopsis lactamdurans, Acremonium chrysogenum]
Inhibitors (-): Co2+ [Amycolatopsis lactamdurans]; Cu2+ (slight inhibition) [Amycolatopsis lactamdurans]; D-glucose 6-phosphate (strong inhibition) [Amycolatopsis lactamdurans]; glutathione (slight inhibition) [Amycolatopsis lactamdurans]; Mn2+ (moderate inhibition) [Amycolatopsis lactamdurans]; anions F-, I-, Br-, Cl-, NO3-, H2PO4-, (AsO3)3-, (SO4)2- do not affect the activity; cations Na+, K+, Mg2+, Ca2+, Fe3+ do not affect the activity [Amycolatopsis lactamdurans]; NH4+ (inhibition of enzyme formation in vivo, no inhibitory effect in vitro) [Amycolatopsis lactamdurans]; pyruvate (slight inhibition) [Amycolatopsis lactamdurans]; Zn2+ (moderate inhibition) [Amycolatopsis lactamdurans]
KM: 0.18 mM for delta-(L-alpha-aminoadipyl)-L-cysteinyl-D-valine [Amycolatopsis lactamdurans]
Localisation: cytosol [Amycolatopsis lactamdurans, Acremonium chrysogenum]
Source tissue: mycelium [Amycolatopsis lactamdurans]
Subunits: monomer (1 * 26500, SDS-PAGE) [Amycolatopsis lactamdurans]
Molecular weight: 26500 Da (gel filtration) [Amycolatopsis lactamdurans]
pH optimum: 7 (pI 6.55) [Amycolatopsis lactamdurans]
pH range: 5.8-9 [Amycolatopsis lactamdurans]
Temperature optimum: 25 °C [Amycolatopsis lactamdurans]
Temperature range: 15-35 °C [Amycolatopsis lactamdurans]
Application: synthesis (direct enzymic synthesis of antibiotics) [Amycolatopsis lactamdurans]
Names used: IPN synthase (ATP is not required, and therefore the enzyme should be named IPN synthase rather than IPN synthetase) [Amycolatopsis lactamdurans]; IPNS [Penicillium chrysogenum, Amycolatopsis lactamdurans, Acremonium chrysogenum]; isopenicillin N synthase (cyclase) [Penicillium chrysogenum, Acremonium chrysogenum]; isopenicillin N synthase (cyclase) (ATP is not required, and therefore the enzyme should be named IPN synthase rather than IPN synthetase) [Amycolatopsis lactamdurans]

Rollins, M.J.; Jensen, S.E.; Westlake, D.W.S. Isopenicillin N synthase and desacetoxycephalosporin C synthase activities during defined medium fermentations of Streptomyces clavuligerus: effect of oxygen and iron supplements (1989), Can. J. Microbiol., 35, 1111-1117.
Organisms: Streptomyces clavuligerus
Natural substrates and products: N-[(5S)-5-amino-5-carboxypentanoyl]-L-cysteinyl-D-valine + O2 -> isopenicillin N + 2 H2O (common step in the biosynthesis of penicillins, cephalosporins and cephamycins; product: product has antibiotic activity); N-[(5S)-5-amino-5-carboxypentanoyl]-L-cysteinyl-D-valine + O2 -> isopenicillin N + 2 H2O (evaluation of culture conditions for penicillin and cephalosporin C production; product: product has antibiotic activity)
Substrates and products: N-[(5S)-5-amino-5-carboxypentanoyl]-L-cysteinyl-D-valine + O2 -> isopenicillin N + 2 H2O
Metals and ions: Fe2+ (stimulates)
Activators (+): O2 (required)
Names used: IPNS

Palissa, H.; Von Doehren, H.; Kleinkauf, H.; Ting, H.H.; Baldwin, J.E. beta-Lactam biosynthesis in a Gram-negative eubacterium: purification and characterization of isopenicillin N synthase from Flavobacterium sp. strain SC 12.154 (1989), J. Bacteriol., 171, 5720-5728.
Organisms: Flavobacterium sp., Flavobacterium sp. SC 12.154
Natural substrates and products: N-[(5S)-5-amino-5-carboxypentanoyl]-L-cysteinyl-D-valine + O2 -> isopenicillin N + 2 H2O (common step in the biosynthesis of penicillins, cephalosporins and cephamycins; product: product has antibiotic activity) [Flavobacterium sp., Flavobacterium sp. SC 12.154]
Substrates and products: delta-(L-alpha-aminoadipyl)-L-cysteinyl-D-valine + O2 <=> isopenicillin N + H2O [Flavobacterium sp., Flavobacterium sp. SC 12.154]; N-[(5S)-5-amino-5-carboxypentanoyl]-L-cysteinyl-D-valine + O2 -> isopenicillin N + 2 H2O [Flavobacterium sp., Flavobacterium sp. SC 12.154]
Metals and ions: Fe2+ (stimulates) [Flavobacterium sp.]; Fe2+ (low concentration) [Flavobacterium sp.]
Activators (+): ascorbic acid (5fold stimulation) [Flavobacterium sp.]; dithioerythritol (absolutely required, highly stimulating) [Flavobacterium sp.]; O2 (required) [Flavobacterium sp.]; polyethylene glycol 1500 (20% stimulation up to concentration of 5%) [Flavobacterium sp.]; Triton X-100 (leads to 50% stimulation at concentration of 0.01%) [Flavobacterium sp.]
Inhibitors (-): Co2+ (moderate inhibition) [Flavobacterium sp.]; cystamine (100% inhibition at 0.5 mM) [Flavobacterium sp.]; cysteamine (43% inhibition at 1.5 mM) [Flavobacterium sp.]; cysteine (60% inhibition at 1 mM) [Flavobacterium sp.]; cystine (81% inhibition at 1.5 mM) [Flavobacterium sp.]; GSH (70% inhibition at 1 mM) [Flavobacterium sp.]; Mn2+ (moderate inhibition) [Flavobacterium sp.]; ATP, NADPH and FAD: no effect; cations Na+, K+, Mg2+, Ca2+, Fe3+ do not affect the activity [Flavobacterium sp.]; Ni2+ (moderate inhibition) [Flavobacterium sp.]; Triton X-100 (inhibits at concentration of 0.5%) [Flavobacterium sp.]; Zn2+ (moderate inhibition) [Flavobacterium sp.]
KM: 0.08 mM for delta-(L-alpha-aminoadipyl)-L-cysteinyl-D-valine [Flavobacterium sp.]
Specific activity: 0.00129 µmol/min/mg (about, purified enzyme) [Flavobacterium sp.]
Localisation: cytosol [Flavobacterium sp.]; membrane (inactive associated form) [Flavobacterium sp.]
Subunits: monomer (1 * 36500-38000, SDS-PAGE and gel filtration) [Flavobacterium sp.]
Molecular weight: 36500-38000 Da (gel filtration and SDS-PAGE) [Flavobacterium sp.]
pH optimum: 7-7.5 [Flavobacterium sp.]
pH range: 6-9 (30% activity remaining above pH 9.0, highly reduced activity below pH 6.0) [Flavobacterium sp.]
Temperature optimum: 15-20 °C [Flavobacterium sp.]
Stability: unstable to 20 mM dithiothreitol during storage at -20°C, 10% activity remaining [Flavobacterium sp.]
Application: pharmacology (model system for study of endogenous functions of beta-lactams in bacteria) [Flavobacterium sp.]
Names used: IPNS [Flavobacterium sp.]; isopenicillin N-synthase [Flavobacterium sp.]

Kriauciunas, A.; Frolik, C.A.; Hassell, T.C.; Skatrud, P.L.; Johnson, M.G.; Holbrook, N.L.; Chen, V.J. The functional role of cysteines in isopenicillin N synthase. Correlation of cysteine reactivities toward sulfhydryl reagents with kinetic properties of cysteine mutants (1991), J. Biol. Chem., 266, 11779-11788.
Organisms: Acremonium chrysogenum
Protein: i.e. Acremonium chrysogenum
Reaction and mechanism: N-[(5S)-5-amino-5-carboxypentanoyl]-L-cysteinyl-D-valine + O2 = isopenicillin N + 2 H2O (Cys106 is involved in substrate binding, Cys255 is involved in maintaining the protein structure)
Natural substrates and products: N-[(5S)-5-amino-5-carboxypentanoyl]-L-cysteinyl-D-valine + O2 -> isopenicillin N + 2 H2O (common step in the biosynthesis of penicillins, cephalosporins and cephamycins)
Substrates and products: N-[(5S)-5-amino-5-carboxypentanoyl]-L-cysteinyl-D-valine + O2 -> isopenicillin N + 2 H2O
Activators (+): O2 (required)
Inhibitors (-): N-ethylmaleimide (only Cys106 can be modified, partly blocked by substrate analogue inhibitors); N-[(5S)-5-amino-5-carboxypentanoyl]-L-cysteinyl-D-valine (substrate inhibition above 5 mM)
Ki: 0.9 mM for N-ethylmaleimide (about)
Variants: C106S (site-directed mutagenesis, 63% reduced activity, 14fold increased Km for N-[(5S)-5-amino-5-carboxypentanoyl]-L-cysteinyl-D-valine); C106S/C255S (site-directed mutagenesis, 63% reduced activity, 14fold increased Km for N-[(5S)-5-amino-5-carboxypentanoyl]-L-cysteinyl-D-valine); C255S (site-directed mutagenesis, 33% reduced activity, 1.4fold increased Km for N-[(5S)-5-amino-5-carboxypentanoyl]-L-cysteinyl-D-valine)
Purification: wild-type and mutants are purified as catalytically latent apoenzymes
Names used: IPNS

Huffman, G.W.; Gesellchen, P.D.; Turner, J.R.; Rothenberger, R.B.; Osborne, H.E.; Miller, F.D.; Chapman, J.L.; Queener, S.W. Substrate specificity of isopenicillin N synthase (1992), J. Med. Chem., 35, 1897-1914.
Organisms: Acremonium chrysogenum, Penicillium chrysogenum
Protein: i.e. Acremonium chrysogenum [Acremonium chrysogenum]
Natural substrates and products: N-[(5S)-5-amino-5-carboxypentanoyl]-L-cysteinyl-D-valine + O2 -> isopenicillin N + 2 H2O (common step in the biosynthesis of penicillins, cephalosporins and cephamycins) [Penicillium chrysogenum, Acremonium chrysogenum]; N-[(5S)-5-amino-5-carboxypentanoyl]-L-cysteinyl-D-valine + O2 -> isopenicillin N + 2 H2O (modifications of the L-cysteine residue in the second position of the enzyme result in tripeptides that are unable to serve as substrates) [Penicillium chrysogenum, Acremonium chrysogenum]
Substrates and products: N-[(5S)-5-amino-5-carboxypentanoyl]-L-cysteinyl-D-valine + O2 -> isopenicillin N + 2 H2O [Penicillium chrysogenum, Acremonium chrysogenum]
Activators (+): O2 (required) [Penicillium chrysogenum, Acremonium chrysogenum]
Inhibitors (-): alpha-aminoadipic(-Cys-Gly) [Acremonium chrysogenum, Penicillium chrysogenum]; bis[alpha-aminoadipic(-Cys-D-chloroalanine)] [Acremonium chrysogenum, Penicillium chrysogenum]; bis[alpha-aminoadipic(-Cys-D-hexafluorovaline)] [Acremonium chrysogenum, Penicillium chrysogenum]; bis[alpha-aminoadipic(-Cys-D-Phe)] [Acremonium chrysogenum, Penicillium chrysogenum]; bis[alpha-aminoadipic(-Cys-D-Trp)] [Acremonium chrysogenum, Penicillium chrysogenum]; bis[alpha-aminoadipic(-Cys-D-Tyr)] [Acremonium chrysogenum, Penicillium chrysogenum]; bis[alpha-aminoadipic(-Cys-DL-hexafluorovaline)] [Acremonium chrysogenum, Penicillium chrysogenum]; bis[alpha-aminoadipic(-Cys-hexafluorovaline)] [Acremonium chrysogenum, Penicillium chrysogenum]; bis[H-Cys-D-Val] [Acremonium chrysogenum, Penicillium chrysogenum]; conversion of the D-valine residue in third position of the enzyme to an aromatic amino acid or to a highly electronegative residue such as trifluorovaline results in elimination of substrate activity and creation of an inhibitor [Acremonium chrysogenum, Penicillium chrysogenum]
Cloning: expression in Escherichia coli [Acremonium chrysogenum]
Purification: recombinant from Escherichia coli [Acremonium chrysogenum]
Names used: IPNS [Penicillium chrysogenum, Acremonium chrysogenum]

Tan, D.S.H.; Sim, T.S. Functional analysis of conserved histidine residues in Cephalosporium acremonium isopenicillin N synthase by site-directed mutagenesis (1996), J. Biol. Chem., 271, 889-894.
Organisms: Acremonium chrysogenum
Natural substrates and products: N-[(5S)-5-amino-5-carboxypentanoyl]-L-cysteinyl-D-valine + O2 -> isopenicillin N + 2 H2O (common step in the biosynthesis of penicillins, cephalosporins and cephamycins)
Substrates and products: N-[(5S)-5-amino-5-carboxypentanoyl]-L-cysteinyl-D-valine + O2 -> isopenicillin N + 2 H2O
Metals and ions: Fe2+ (required); Fe2+ (His216 and His 272 are ligands to bind the non-heme iron in the active site)
Activators (+): O2 (required)
Specific activity: 0.00000224 µmol/min/mg (mutant H49L); 0.0000103 µmol/min/mg (mutant H126L); 0.0000112 µmol/min/mg (mutant H137L); 0.0000116 µmol/min/mg (mutant H116L); 0.0000127 µmol/min/mg (mutant H64L); 0.0000136 µmol/min/mg (wild-type)
Variants: H116L (site-directed mutagenesis, reduced activity); H126L (site-directed mutagenesis, reduced activity); H137L (site-directed mutagenesis, reduced activity); H262L (site-directed mutagenesis, complete loss of activity); H272L (site-directed mutagenesis, complete loss of activity); H49L (site-directed mutagenesis, complete loss of activity); H64L (site-directed mutagenesis, reduced activity)
Subunits: x * 38000, wild-type and mutants, SDS-PAGE
Molecular weight: 38000 Da (x * 38000, wild-type and mutants, SDS-PAGE)
Cloning: expression of wild-type and mutants in Escherichia coli, amino acid sequence comparison
Purification: wild-type and mutants recombinant from Escherichia coli
Names used: IPNS

Roach, P.L.; Clifton, I.J.; Fulop, V.; Harlos, K.; Barton, G.J.; Hajdu, J.; Andersson, I.; Schofield, C.J.; Baldwin, J.E. Crystal structure of isopenicillin N synthase is the first from a new structural family of enzymes (1995), Nature, 375, 700-704.
Organisms: Aspergillus nidulans
Protein: ipnA (P05326) (accession number SwissProt)
Reaction and mechanism: N-[(5S)-5-amino-5-carboxypentanoyl]-L-cysteinyl-D-valine + O2 = isopenicillin N + 2 H2O (structure and mechanism); N-[(5S)-5-amino-5-carboxypentanoyl]-L-cysteinyl-D-valine + O2 = isopenicillin N + 2 H2O (active site with conserved jelly-roll motif, cysteine residues are not directly involved in the coordination of the metal ion)
Natural substrates and products: N-[(5S)-5-amino-5-carboxypentanoyl]-L-cysteinyl-D-valine + O2 -> isopenicillin N + 2 H2O (common step in the biosynthesis of penicillins, cephalosporins and cephamycins; product: product has antibiotic activity)
Substrates and products: N-[(5S)-5-amino-5-carboxypentanoyl]-L-cysteinyl-D-valine + O2 -> isopenicillin N + 2 H2O
Metals and ions: Fe2+
Activators (+): O2 (required)
Crystal structure: enzyme complexed with manganese instead of iron in the active site, more stable; structure analysis
Names used: IPNS

Durairaj, M.; Leskiw, B.K.; Jensen, S.E. Genetic and biochemical analysis of the cysteinyl residues of isopenicillin N synthase from Streptomyces clavuligerus (1996), Can. J. Microbiol., 42, 870-875.
Organisms: Streptomyces clavuligerus
Natural substrates and products: N-[(5S)-5-amino-5-carboxypentanoyl]-L-cysteinyl-D-valine + O2 -> isopenicillin N + 2 H2O (common step in the biosynthesis of penicillins, cephalosporins and cephamycins; product: product has antibiotic activity)
Substrates and products: N-[(5S)-5-amino-5-carboxypentanoyl]-L-cysteinyl-D-valine + O2 -> isopenicillin N + 2 H2O
Metals and ions: Fe2+ (required)
Activators (+): ascorbic acid; dithiothreitol; O2 (required)
Inhibitors (-): N-ethylmaleimide (wild-type and mutants, binds to Cys104 in the active site)
Specific activity: 0.0000000125 µmol/min/mg (mutant C104S, recombinant, partially purified); 0.000000177 µmol/min/mg (mutant C251S, recombinant, partially purified); 0.000000257 µmol/min/mg (mutant C142S, recombinant, partially purified); 0.000000276 µmol/min/mg (mutant C37S, recombinant, partially purified); 0.000000338 µmol/min/mg (wild-type, recombinant, partially purified)
Variants: C104S (single-strand-site-directed mutagenesis, loss of more than 96% activity); C142S (single-strand-site-directed mutagenesis, loss of 24% activity); C251S (single-strand-site-directed mutagenesis, loss of 47.7% activity); C37S (single-strand-site-directed mutagenesis, loss of 18.3% activity); C37S/C142S/C251S (triple mutant, conformationally different from wild-type, prepared by recombining fragments of IPNS-encoding gene pcbC from each of the single mutants, loss of more than 90% activity)
Temperature optimum: 26 °C (assay at)
Cloning: expression of wild-type and mutants in Escherichia coli
Purification: partially, wild-type and mutants recombinant from Escherichia coli
Names used: IPNS

Roach, P.L.; Clifton, I.J.; Hensgens, C.M.H.; Shibta, N.; Schofield, C.J.; Hajdu, J.; Baldwin, J.E. Structure of isopenicillin N synthase complexed with substrate and the mechanism of penicillin formation (1997), Nature, 387, 827-830.
Organisms: Aspergillus nidulans
Protein: ipnA (P05326)
Reaction and mechanism: N-[(5S)-5-amino-5-carboxypentanoyl]-L-cysteinyl-D-valine + O2 = isopenicillin N + 2 H2O (structure and mechanism); N-[(5S)-5-amino-5-carboxypentanoyl]-L-cysteinyl-D-valine + O2 = isopenicillin N + 2 H2O (ligation of substrate to the iron centre)
Natural substrates and products: N-[(5S)-5-amino-5-carboxypentanoyl]-L-cysteinyl-D-valine + O2 -> isopenicillin N + 2 H2O (common step in the biosynthesis of penicillins, cephalosporins and cephamycins; product: product has antibiotic activity)
Substrates and products: N-[(5S)-5-amino-5-carboxypentanoyl]-L-cysteinyl-D-valine + O2 -> isopenicillin N + 2 H2O
Metals and ions: Fe2+ (required)
Activators (+): O2 (required)
Names used: IPNS

Kreisberg-Zakarin, R.; Borovok, I.; Yanko, M.; Aharonowitz, Y.; Cohen, G. Recent advances in the structure and function of isopenicillin N synthase (1999), Antonie van Leeuwenhoek, 75, 33-39.
Organisms: Acremonium chrysogenum, Streptomyces jumonjinensis, Aspergillus nidulans
Protein: ipnA (P05326) [Aspergillus nidulans]
Reaction and mechanism: N-[(5S)-5-amino-5-carboxypentanoyl]-L-cysteinyl-D-valine + O2 = isopenicillin N + 2 H2O (structure and mechanism) [Aspergillus nidulans, Acremonium chrysogenum, Streptomyces jumonjinensis]
Natural substrates and products: N-[(5S)-5-amino-5-carboxypentanoyl]-L-cysteinyl-D-valine + O2 -> isopenicillin N + 2 H2O (common step in the biosynthesis of penicillins, cephalosporins and cephamycins; product: product has antibiotic activity) [Aspergillus nidulans, Acremonium chrysogenum, Streptomyces jumonjinensis]; N-[(5S)-5-amino-5-carboxypentanoyl]-L-cysteinyl-D-valine + O2 -> isopenicillin N + 2 H2O (key enzyme of the biosynthetic pathway; product: product has antibiotic activity) [Aspergillus nidulans, Acremonium chrysogenum, Streptomyces jumonjinensis]
Substrates and products: N-[(5S)-5-amino-5-carboxypentanoyl]-L-cysteinyl-D-valine + O2 -> isopenicillin N + 2 H2O [Aspergillus nidulans, Acremonium chrysogenum, Streptomyces jumonjinensis]
Metals and ions: Fe2+ (required) [Aspergillus nidulans, Acremonium chrysogenum, Streptomyces jumonjinensis]; Fe2+ (iron-binding motif) [Streptomyces jumonjinensis]; Fe2+ (structure of the Fe2+ active site and endogenous ligands) [Aspergillus nidulans, Acremonium chrysogenum, Streptomyces jumonjinensis]
Activators (+): O2 (required) [Aspergillus nidulans, Acremonium chrysogenum, Streptomyces jumonjinensis]
Variants: D214H (site-directed mutagenesis, complete inactive enzyme) [Streptomyces jumonjinensis]; exchange of Asp214 and His268, and exchange of Asp214 and His 212 by site-directed mutagenesis leads to completely inactive enzymes [Streptomyces jumonjinensis]
Crystal structure: structure analysis [Aspergillus nidulans]
Names used: IPNS [Aspergillus nidulans, Acremonium chrysogenum, Streptomyces jumonjinensis]

Loke, P.; Sim, T.S. Analysis of glutamines in catalysis in Cephalosporium acremonium isopenicillin N synthase by site-directed mutagenesis (1998), Biochem. Biophys. Res. Commun., 252, 472-475.
Organisms: Acremonium chrysogenum
Natural substrates and products: N-[(5S)-5-amino-5-carboxypentanoyl]-L-cysteinyl-D-valine + O2 -> isopenicillin N + 2 H2O (common step in the biosynthesis of penicillins, cephalosporins and cephamycins)
Substrates and products: N-[(5S)-5-amino-5-carboxypentanoyl]-L-cysteinyl-D-valine + O2 -> isopenicillin N + 2 H2O
Metals and ions: Fe2+
Activators (+): O2 (required)
Specific activity: 0.0000027 µmol/min/mg (wild-type)
Localisation: cytosol
Variants: Q227L (site-directed mutagenesis, 55.10% remaining activity compared to wild-type); Q337L (site-directed mutagenesis, slightly reduced activity compared to wild-type)
Temperature optimum: 26 °C (assay at)
Cloning: overexpression of recombinant enzyme mutants in Cephalosporium acremonium
Names used: IPNS

Rowe, C.J.; Shorrock, C.P.; Claridge, T.D.W.; Sutherland, J.D. Analysis of the conversion of d-(L-alpha-aminoadipoyl)-L-cysteinyl-D-a-aminobutyrate by active-site mutants of Aspergillus nidulans isopenicillin N synthase (1998), Chem. Biol., 5, 229-239.
Organisms: Aspergillus nidulans
Reaction and mechanism: N-[(5S)-5-amino-5-carboxypentanoyl]-L-cysteinyl-D-valine + O2 = isopenicillin N + 2 H2O (structure and mechanism); N-[(5S)-5-amino-5-carboxypentanoyl]-L-cysteinyl-D-valine + O2 = isopenicillin N + 2 H2O (catalytic reaction is under steric regulation)
Natural substrates and products: N-[(5S)-5-amino-5-carboxypentanoyl]-L-cysteinyl-D-valine + O2 -> isopenicillin N + 2 H2O (catalytic reaction is under steric regulation; product: product has antibiotic activity); N-[(5S)-5-amino-5-carboxypentanoyl]-L-cysteinyl-D-valine + O2 -> isopenicillin N + 2 H2O (common step in the biosynthesis of penicillins, cephalosporins and cephamycins; product: product has antibiotic activity)
Substrates and products: delta-(L-alpha-aminoadipyl)-L-cysteinyl-D-alpha-aminobutyrate + O2 => ? (wild-type and mutants, reaction mechanism); delta-(L-alpha-aminoadipoyl)-L-cysteinyl-D-alpha-aminobutyrate as substrate is converted to 3 different products: an alpha- and a beta-methyl-penam, and a cepham; N-[(5S)-5-amino-5-carboxypentanoyl]-L-cysteinyl-D-valine + O2 -> isopenicillin N + 2 H2O (catalytic reaction is under steric regulation)
Metals and ions: Fe2+
Activators (+): ascorbic acid; dithiothreitol; O2 (required)
Variants: L223A (reduced activity with N-[(5S)-5-amino-5-carboxypentanoyl]-L-cysteinyl-D-valine, delta-(L-alpha-aminoadipoyl)-L-cysteinyl-D-alpha-aminobutyrate is a poor substrate); L223I (reduced activity with N-[(5S)-5-amino-5-carboxypentanoyl]-L-cysteinyl-D-valine, product spectrum differs from that of the wild-type with delta-(L-alpha-aminoadipoyl)-L-cysteinyl-D-alpha-aminobutyrate as substrate); L223V (reduced activity with N-[(5S)-5-amino-5-carboxypentanoyl]-L-cysteinyl-D-valine, product spectrum differs from that of the wild-type with delta-(L-alpha-aminoadipoyl)-L-cysteinyl-D-alpha-aminobutyrate as substrate)
Temperature optimum: 27 °C (assay at)
Cloning: expression of wild-type and mutants as maltose-binding fusion proteins in Escherichia coli
Purification: recombinant wild-type and mutants from Escherichia coli
Names used: IPNS

Loke, P.; Ng, C.P.; Sim, T.S. PCR cloning, heterologous expression, and characterization of isopenicillin N synthase from Streptomyces lipmanii NRRL 3584 (2000), Can. J. Microbiol., 46, 166-170.
Organisms: Streptomyces microflavus, Streptomyces microflavus NRRL 3584
Natural substrates and products: N-[(5S)-5-amino-5-carboxypentanoyl]-L-cysteinyl-D-valine + O2 -> isopenicillin N + 2 H2O (common step in the biosynthesis of penicillins, cephalosporins and cephamycins) [Streptomyces microflavus, Streptomyces microflavus NRRL 3584]
Substrates and products: N-[(5S)-5-amino-5-carboxypentanoyl]-L-cysteinyl-D-valine + O2 -> isopenicillin N + 2 H2O [Streptomyces microflavus, Streptomyces microflavus NRRL 3584]
Specific activity: 0.000000093 µmol/min/mg (purified recombinant enzyme) [Streptomyces microflavus]
Subunits: x * 37800, DNA sequence determination [Streptomyces microflavus]
Molecular weight: 37800 Da (x * 37800, DNA sequence determination) [Streptomyces microflavus]
Temperature optimum: 26 °C (assay at) [Streptomyces microflavus]
Cloning: overexpression in Escherichia coli, DNA sequence analysis [Streptomyces microflavus]
Names used: IPNS [Streptomyces microflavus]

Dubus, A.; Sami, M.; Brown, T.J.N.; Schofield, C.J.; Baldwin, J.E.; Frere, J.M. Studies of isopenicillin N synthase enzymatic properties using a continuous spectrophotometric assay (2000), FEBS Lett., 485, 142-146.
Organisms: Aspergillus nidulans
Natural substrates and products: N-[(5S)-5-amino-5-carboxypentanoyl]-L-cysteinyl-D-valine + O2 -> isopenicillin N + 2 H2O (common step in the biosynthesis of penicillins, cephalosporins and cephamycins)
Substrates and products: N-[(5S)-5-amino-5-carboxypentanoyl]-L-cysteinyl-D-valine + O2 -> isopenicillin N + 2 H2O
Metals and ions: Fe2+
Activators (+): ascorbic acid
KM: 0.12 mM for N-[(5S)-5-amino-5-carboxypentanoyl]-L-cysteinyl-D-valine
kcat: 4.1 s-1 for N-[(5S)-5-amino-5-carboxypentanoyl]-L-cysteinyl-D-valine
Specific activity: development of spectrophotometric assay; 0.00000664 µmol/min/mg (purified recombinant enzyme)
pH optimum: 7 (assay at)
Temperature optimum: 30 °C (assay)
Oxidation stability: enzyme is unstable to oxidizing oxygen species in the reaction solution
Names used: IPNS

Kreisberg-Zakarin, R.; Borovok, I.; Yanko, M.; Frolow, F.; Aharonowitz, Y.; Cohen, G. Structure-function studies of the non-heme iron active site of isopenicillin N synthase: some implications for catalysis (2000), Biophys. Chem., 86, 109-118.
Organisms: Streptomyces jumonjinensis
Natural substrates and products: N-[(5S)-5-amino-5-carboxypentanoyl]-L-cysteinyl-D-valine + O2 -> isopenicillin N + 2 H2O
Metals and ions: Fe2+ (iron-binding motif); Fe2+ (structure of the Fe2+ active site and endogenous ligands)
Variants: D214C (site-directed mutagenesis, active site mutant, complete loss of activity); D214E (site-directed mutagenesis, active site mutant, retains 1% of activity compared to wild-type); D214H (site-directed mutagenesis, active site mutant, complete loss of activity); H212D (site-directed mutagenesis, active site mutant, complete loss of activity); H212N (site-directed mutagenesis, active site mutant, complete loss of activity); H212Q (site-directed mutagenesis, active site mutant, complete loss of activity); H268D (site-directed mutagenesis, active site mutant, complete loss of activity); H268N (site-directed mutagenesis, active site mutant, complete loss of activity); H268Q (site-directed mutagenesis, active site mutant, complete loss of activity); exchange of Asp214 and His268, and exchange of Asp214 and His 212 by site-directed mutagenesis leads to completely inactive enzymes
Crystal structure: crystal structure, molecular modeling of the active site structure and the Fe2+-binding motif
Names used: IPNS

Loke, P.; Sim, T.S. Site-directed mutagenesis of proline-285 to leucine in Cephalosporium acremonium isopenicillin N-synthase affects catalysis and increases soluble expression at higher temperatures (2001), Z. Naturforsch. C, 56, 413-415.
Organisms: Acremonium chrysogenum
Natural substrates and products: N-[(5S)-5-amino-5-carboxypentanoyl]-L-cysteinyl-D-valine + O2 -> isopenicillin N + 2 H2O (common step in the biosynthesis of penicillins, cephalosporins and cephamycins)
Substrates and products: N-[(5S)-5-amino-5-carboxypentanoyl]-L-cysteinyl-D-valine + O2 -> isopenicillin N + 2 H2O
Variants: P285L (site-directed mutagenesis, complete loss of activity, increased soluble expression in Escherichia coli host)
Cloning: expression of wild-type and mutant in Escherichia coli, evaluation of growth temperature for expression of the soluble mutant and wild-type in the Escherichia coli host BL21 (DE3)
Names used: IPNS; isopenicillin N-synthase

Carr, L.G.; Skatrud, P.L.; Scheetz, M.E 2nd.; Queener, S.W.; Ingolia, T.D. Cloning and expression of the isopenicillin N synthetase from Penicillium chrysogenum (1986), Gene, 48, 257-266.
Organisms: Penicillium chrysogenum
Natural substrates and products: N-[(5S)-5-amino-5-carboxypentanoyl]-L-cysteinyl-D-valine + O2 -> isopenicillin N + 2 H2O
Cloning: expression in Escherichia coli
Names used: IPNS

Ullan, R.V.; Casqueiro, J.; Banuelos, O.; Fernandez, F.J.; Gutierrez, S.; Martin, J.F. A novel epimerization system in fungal secondary metabolism involved in the conversion of isopenicillin N into penicillin N in Acremonium chrysogenum (2002), J. Biol. Chem., 277, 46216-46225.
Organisms: Acremonium chrysogenum, Acremonium chrysogenum C10 / ATCC 48272
Natural substrates and products: N-[(5S)-5-amino-5-carboxypentanoyl]-L-cysteinyl-D-valine + O2 -> isopenicillin N + 2 H2O (involved in biosynthesis of cephalosporin C) [Acremonium chrysogenum, Acremonium chrysogenum C10 / ATCC 48272]
Substrates and products: N-[(5S)-5-amino-5-carboxypentanoyl]-L-cysteinyl-D-valine + O2 -> isopenicillin N + 2 H2O [Acremonium chrysogenum, Acremonium chrysogenum C10 / ATCC 48272]

Long, A.J.; Clifton, I.J.; Roach, P.L.; Baldwin, J.E.; Rutledge, P.J.; Schofield, C.J. Structural studies on the reaction of isopenicillin N synthase with the truncated substrate analogues delta-(L-alpha-aminoadipoyl)-L-cysteinyl-glycine and delta-(L-alpha-aminoadipoyl)-L-cysteinyl-D-alanine (2005), Biochemistry, 44, 6619-6628.
Organisms: Aspergillus nidulans
Protein: ipnA (P05326)
Crystal structure: in complex with truncated substrate analogues delta-(L-alpha-aminoadipoyl)-L-cysteinyl-glycine and delta-(L-alpha-aminoadipoyl)-L-cysteinyl-D-alanine in presence of Fe(II) and presence and absence of nitric oxide. C-terminal carboxylate of substrate is oriented toward the active site iron atom

Howard-Jones, A.R.; Elkins, J.M.; Clifton, I.J.; Roach, P.L.; Adlington, R.M.; Baldwin, J.E.; Rutledge, P.J. Interactions of isopenicillin N synthase with cyclopropyl-containing substrate analogues reveal new mechanistic insight (2007), Biochemistry, 46, 4755-4762.
Organisms: Aspergillus nidulans
Protein: ipnA (P05326)
Reaction and mechanism: N-[(5S)-5-amino-5-carboxypentanoyl]-L-cysteinyl-D-valine + O2 = isopenicillin N + 2 H2O (radical pathway, analogous to the first step of a radicalbased hydroxylation reaction)
Substrates and products: delta-(L-alpha-aminoadipoyl)-L-cysteinyl-beta-methyl-D-cyclopropylglycine + O2 -> (2R,8R)-8-([(5S)-5-amino-5-carboxypentanoyl]amino)-3-methylene-9-oxo-6-thia-1-azabicyclo[5.2.0]nonane-2-carboxylic acid + H2O; N-[(5S)-5-amino-5-carboxypentanoyl]-L-cysteinyl-D-valine + O2 -> isopenicillin N + 2 H2O
Inhibitors (-): delta-(L-alpha-aminoadipoyl)-L-cysteinyl-D-cyclopropylglycine
Crystal structure: in complex with tripeptyl analogues delta-(L-alpha-aminoadipoyl)-L-cysteinyl-beta-methyl-D-cyclopropylglycine and delta-(L-alpha-aminoadipoyl)-L-cysteinyl-D-cyclopropylglycine, crystallization in presence of Fe-(II) under anaerobic conditions